# WDB-protein phosphatase 2A complex
Organism: Drosophila melanogaster
Complex Portal accession: CPX-2294
Also called: PP2A-B56 complex

Serine/threonine phosphatase complex required for oocyte spindle assembly, maintenance of sister chromatid cohesion, establishment of end-on microtubule attachments, and metaphase arrest in oocytes.

Gene Ontology: protein phosphatase type 2A complex (GO:0000159); protein serine/threonine phosphatase activity (GO:0004722); meiotic spindle assembly (GO:0090306); maintenance of sister chromatid cohesion (GO:0034086)

Components:
wdb (UniProt A0A6F7R657)
mts (Serine/threonine-protein phosphatase PP2A, UniProt P23696)
Pp2A-29B (Serine/threonine-protein phosphatase PP2A 65 kDa regulatory subunit, UniProt P36179)

EC: 3.1.3.16
Rhea reactions: RHEA:20629, RHEA:47004
Evidence: biological system reconstruction evidence based on inference from background scientific knowledge used in manual assertion (ECO:0005547)
References: PMID 34297127